WRAP73: innate immunity interactions
Curated in InnateDB. Organism: Homo sapiens.

- ELANE interacts with WRAP73 (physical association). two hybrid, PMID 19506020